RHEA:43172: 18S rRNA (guanine(1575)-N(7))-methyltransferase

Enzyme classification: EC 2.1.1.309, 18S rRNA (guanine(1575)-N(7))-methyltransferase
Equation: guanosine(1575) in yeast 18S rRNA + S-adenosyl-L-methionine = N(7)-methylguanosine(1575) in yeast 18S rRNA + S-adenosyl-L-homocysteine
Left side:
- guanosine(1575) in yeast 18S rRNA: GENERIC:10387; reactive part GMP residue (CHEBI:74269, position 1575)
- S-adenosyl-L-methionine [S-adenosyl-L-methionine zwitterion]: CHEBI:59789; formula C15H23N6O5S, charge 1; SMILES C[S+](CC[C@H]([NH3+])C(=O)[O-])C[C@H]1O[C@@H](n2cnc3c(N)ncnc32)[C@H](O)[C@@H]1O
Right side:
- N(7)-methylguanosine(1575) in yeast 18S rRNA: GENERIC:10388; reactive part N(7)-methylguanosine 5'-phosphate residue (CHEBI:74480, position 1575)
- S-adenosyl-L-homocysteine [S-adenosyl-L-homocysteine zwitterion]: CHEBI:57856; formula C14H20N6O5S, charge 0; SMILES Nc1ncnc2c1ncn2[C@@H]1O[C@H](CSCC[C@H]([NH3+])C(=O)[O-])[C@@H](O)[C@H]1O
Reaction SMILES (left to right): *O[C@H]1[C@@H](O)[C@H](N2C=NC3=C2N=C(N)NC3=O)O[C@@H]1COP(*)(=O)[O-].C[S+](CC[C@H]([NH3+])C(=O)[O-])C[C@H]1O[C@@H](N2C=NC3=C2N=CN=C3N)[C@H](O)[C@@H]1O>>*O[C@H]1[C@@H](O)[C@H](N2C=[N+](C)C3=C2N=C(N)NC3=O)O[C@@H]1COP(*)(=O)[O-].NC1=NC=NC2=C1N=CN2[C@@H]1O[C@H](CSCC[C@H]([NH3+])C(=O)[O-])[C@@H](O)[C@H]1O
Status: approved, chemically balanced.
Cross-references: MetaCyc RXN-15842
Specific form of: a guanosine in 18S rRNA + S-adenosyl-L-methionine = an N(7)-methylguanosine in 18S rRNA + S-adenosyl-L-homocysteine (RHEA:54584)

Enzymes curated in Swiss-Prot (2 proteins, 2 organisms):
- Saccharomyces cerevisiae (strain ATCC 204508 / S288c) (Baker's yeast): BUD23, 18S rRNA (guanine(1575)-N(7))-methyltransferase (P25627; experimental; PMID:18332120)
- Arabidopsis thaliana (Mouse-ear cress): RID2, 18S rRNA (guanine-N(7))-methyltransferase RID2 (Q9LVD0; by similarity)

Literature: PMID:18332120
